Sugar efflux transporter C (setC, b3659, UniProt P31436)

Organism: Escherichia coli K-12 MG1655
Location: Cell inner membrane; Multi-pass membrane protein
General function: Involved in transmembrane transport
Specific function: Involved in the efflux of sugars. The physiological role may be the detoxification of non-metabolizable sugar analogs

Metabolites:
1-Deoxyxylonojirimycin; 2-Aminogalactopyranose; 5'-Deoxyribose; Allolactose; alpha-D-Glucose; alpha-L-Fucose; alpha-L-Rhamnose; alpha-Lactose; b-D-Glucose; beta-D-Galactose; beta-D-ribofuranose; beta-D-Ribopyranose; Cellobiose; Chitobiose; D-Allose; D-Fructose; D-Galactose; D-Glyceraldehyde; D-Ribulose; D-Xylulose; Deoxyribose; L-Arabinose; L-Fucose; L-Fuculose; L-Glyceraldehyde; L-Rhamnulose; L-Ribose; L-Ribulose; L-Sorbose; Melibiose; N-Acetyl-D-muramoate; Sucrose; Trehalose

Gene Ontology:
Component: cell part; integral to membrane; intrinsic to membrane; membrane part
Function: cation transmembrane transporter activity; cation:sugar symporter activity; ion transmembrane transporter activity; solute:cation symporter activity; substrate-specific transmembrane transporter activity; sugar efflux transmembrane transporter activity; sugar:hydrogen symporter activity; transmembrane transporter activity; transporter activity
Process: carbohydrate transport; establishment of localization; transmembrane transport; transport

References:
PMID 9278503, PMID 7686882, PMID 15919996, PMID 16738553, PMID 10209755, PMID 10438463